CASC3: innate immunity interactions
Curated in InnateDB. Organism: Homo sapiens.

- BMI1 interacts with CASC3 (physical association). coimmunoprecipitation, epithelial cell, prostate gland, PMID 24457600; affinity chromatography technology, PMID 24457600